Organism: Homo sapiens

Regulation collected from pathway and interaction resources:
1. GATA1 (Erythroid transcription factor) induces transcription of [this gene product] [ExTRI, NTNU.Curated; PMID 10395650]
2. Binding partners, no direction known: FCER1A [DIP, HINT, InnateDB; PMID 10917520, 11531339, 21516097, 34862384]

Intercellular roles and location: cell surface, extracellular, plasma membrane, receptor, secreted, transmembrane

Target: IGHE
Identifier: P01854
Protein name: Immunoglobulin heavy constant epsilon